meiotic cohesion protection in anaphase I (GO:1990813)
Organism: Schizosaccharomyces pombe
Type: Gene Ontology causal activity model

Activities in causal order:
1. protein serine/threonine kinase activity, enabled by mph1 [experimental: PMID 28497540]
   occurs in: kinetochore [GO_REF:0000033, PMID 22184248]
   output: PR:000059631
   part of: meiotic centromeric cohesion protection in anaphase I [PMID 28497540]
   directly positively regulates (+) step 5 (PR:000059631 kinetochore adaptor activity) [experimental: PMID 28497540]

2. protein complex scaffold activity, enabled by paa1 [biological aspect of ancestor: GO_REF:0000033]
   occurs in: chromosome, centromeric region [PMID 16541024]
   part of: meiotic centromeric cohesion protection in anaphase I [PMID 16541024, PMID 16541025]
   is constitutively upstream of step 12 (ppa2 protein serine/threonine phosphatase activity) [biological aspect of ancestor: GO_REF:0000033]; step 11 (par1 protein phosphatase activator activity) [biological aspect of ancestor: GO_REF:0000033]

3. kinetochore adaptor activity, enabled by moa1 [experimental: PMID 33888556]
   occurs in: kinetochore [GO_REF:0000111]
   part of: meiotic centromeric cohesion protection in anaphase I [PMID 33888556]
   directly positively regulates (+) step 4 (plo1 protein serine/threonine kinase activity) [experimental: PMID 33888556]

4. protein serine/threonine kinase activity, enabled by plo1 [experimental: PMID 33888556]
   occurs in: kinetochore [PMID 22438582]
   output: PR:000059631
   part of: meiotic centromeric cohesion protection in anaphase I [PMID 33888556]
   directly positively regulates (+) step 5 (PR:000059631 kinetochore adaptor activity) [experimental: PMID 33888556]; step 13 (PR:000050512 ATP-dependent topological DNA co-entrapment activity) [experimental: PMID 33888556]

5. kinetochore adaptor activity, enabled by PR:000059631 [experimental: PMID 33888556]
   occurs in: kinetochore [PMID 33888556]
   part of: meiotic centromeric cohesion protection in anaphase I [PMID 33888556]
   directly positively regulates (+) step 6 (bub1 histone H2AT120 kinase activity) [experimental: PMID 33888556]

6. histone H2AT120 kinase activity, enabled by bub1 [experimental: PMID 19965387]
   occurs in: kinetochore [PMID 11331883]
   part of: meiotic centromeric cohesion protection in anaphase I [PMID 11331883]
   directly positively regulates (+) step 8 (PR:000027566 chromatin-protein adaptor activity) [experimental: PMID 19965387]; step 7 (PR:000027557 chromatin-protein adaptor activity) [experimental: PMID 19965387]

7. chromatin-protein adaptor activity, enabled by PR:000027557 [experimental: PMID 19965387]
   occurs in: pericentric heterochromatin [PMID 20929775]
   part of: meiotic centromeric cohesion protection in anaphase I [PMID 19965387]
   directly positively regulates (+) step 10 (sgo1 chromatin-protein adaptor activity) [experimental: PMID 19965387]

8. chromatin-protein adaptor activity, enabled by PR:000027566 [experimental: PMID 19965387]
   occurs in: pericentric heterochromatin [PMID 20929775]
   part of: meiotic centromeric cohesion protection in anaphase I [PMID 19965387]
   directly positively regulates (+) step 10 (sgo1 chromatin-protein adaptor activity) [experimental: PMID 19965387]

9. chromatin-protein adaptor activity, enabled by swi6 [experimental: PMID 18716626]
   occurs in: condensed chromosome, centromeric region [PMID 7660126]
   part of: meiotic centromeric cohesion protection in anaphase I [PMID 18716626]
   directly positively regulates (+) step 10 (sgo1 chromatin-protein adaptor activity) [experimental: PMID 18716626]

10. chromatin-protein adaptor activity, enabled by sgo1 [experimental: PMID 16541024]
   occurs in: condensed chromosome, centromeric region [PMID 17035632]
   part of: meiotic centromeric cohesion protection in anaphase I [PMID 14730319, PMID 14972679, PMID 16541024, PMID 16541025]
   directly positively regulates (+) step 11 (par1 protein phosphatase activator activity) [experimental: PMID 16541024]

11. protein phosphatase activator activity, enabled by par1 [biological aspect of ancestor, experimental: GO_REF:0000033, PMID 20383139, PMID 33888556]
   occurs in: chromosome, centromeric region [PMID 16541024]
   part of: meiotic centromeric cohesion protection in anaphase I [PMID 16541024, PMID 16541025, PMID 33888556]
   directly positively regulates (+) step 12 (ppa2 protein serine/threonine phosphatase activity) [biological aspect of ancestor, experimental: GO_REF:0000033, PMID 20383139, PMID 33888556]

12. protein serine/threonine phosphatase activity, enabled by ppa2 [experimental: PMID 20383139, PMID 33888556]
   occurs in: chromosome, centromeric region [PMID 16541024]
   part of: meiotic centromeric cohesion protection in anaphase I [PMID 20383139]
   directly positively regulates (+) step 13 (PR:000050512 ATP-dependent topological DNA co-entrapment activity) [experimental: PMID 20383139, PMID 33888556]

13. ATP-dependent topological DNA co-entrapment activity, enabled by PR:000050512 [experimental: PMID 20383139]
   occurs in: pericentric heterochromatin [PMID 10440376]
   part of: meiotic centromeric cohesion protection in anaphase I [PMID 19965387]
   directly positively regulates (+) step 10 (sgo1 chromatin-protein adaptor activity)

Gene products: bub1, moa1, mph1, paa1, par1, plo1, ppa2, sgo1, swi6